Category: GPCR;Rhodopsin
Organism: Homo sapiens
Source: Almen2009, classes

Members (253):
ACKR1, ACKR2, ACKR3, ACKR4, ADORA2A, ADORA2B, ADORA3, ADRA1B, ADRA1D, ADRA2B, ADRA2C, ADRB1, ADRB2, ADRB3, AGTR2, APLNR, AVPR1B, BDKRB1, BDKRB2, BRS3, C3AR1, C5AR1, C5AR2, CCKAR, CCR1, CCR10, CCR3, CCR4, CCR6, CCR7, CCR8, CCR9, CCRL2, CHRM1, CHRM3, CHRM5, CMKLR1, CMKLR2, CNR1, CNR2, CX3CR1, CXCR1, CXCR2, CXCR3, CXCR4, CXCR5, CXCR6, CYSLTR1, CYSLTR2, DRD1
DRD2, DRD3, DRD4, DRD5, EDNRA, EDNRB, F2R, F2RL1, F2RL2, F2RL3, FFAR1, FFAR2, FFAR3, FFAR4, FPR1, FPR2, FPR3, FSHR, GALR1, GALR2, GALR3, GHSR, GNRHR, GNRHR2, GPBAR1, GPR101, GPR119, GPR12, GPR132, GPR135, GPR139, GPR146, GPR148, GPR15, GPR150, GPR151, GPR152, GPR153, GPR162, GPR17, GPR171, GPR173, GPR174, GPR176, GPR18, GPR182, GPR183, GPR19, GPR20, GPR21
GPR22, GPR25, GPR26, GPR27, GPR3, GPR31, GPR32, GPR33, GPR34, GPR37, GPR37L1, GPR39, GPR4, GPR42, GPR50, GPR52, GPR55, GPR61, GPR62, GPR63, GPR65, GPR75, GPR78, GPR82, GPR83, GPR84, GPR85, GPR87, GPR88, GRPR, HCAR1, HCAR3, HCRTR1, HCRTR2, HRH1, HRH3, HRH4, HTR1A, HTR1B, HTR1D, HTR1E, HTR1F, HTR2A, HTR2B, HTR2C, HTR5A, HTR6, KISS1R, LGR4, LGR6
LHCGR, LPAR2, LPAR4, LPAR6, LTB4R, LTB4R2, MAS1, MAS1L, MC1R, MC2R, MC3R, MC4R, MC5R, MCHR1, MCHR2, MLNR, MRGPRD, MRGPRF, MRGPRG, MRGPRX2, MRGPRX3, MRGPRX4, MTNR1A, MTNR1B, NMBR, NMUR1, NMUR2, NPBWR1, NPBWR2, NPFFR1, NPFFR2, NPSR1, NPY1R, NPY2R, NPY4R, NPY6R, NTSR1, NTSR2, OPN1LW, OPN1MW, OPN1SW, OPN3, OPN5, OPRD1, OPRK1, OPRL1, OPRM1, OXER1, OXGR1, OXTR
P2RY1, P2RY10, P2RY12, P2RY13, P2RY14, P2RY2, P2RY4, P2RY6, P2RY8, PRLHR, PROKR1, PROKR2, PTAFR, PTGDR, PTGDR2, PTGER1, PTGER2, PTGER4, PTGFR, QRFPR, RGR, RHO, RRH, RXFP2, RXFP3, RXFP4, S1PR1, S1PR2, S1PR3, S1PR4, S1PR5, SSTR1, SSTR2, SSTR3, SSTR4, SSTR5, SUCNR1, TAAR1, TAAR2, TAAR3P, TAAR5, TAAR6, TAAR8, TAAR9, TACR1, TACR2, TACR3, TBXA2R, TMIGD3, TRHR
TSHR, UTS2R, XCR1